oleate biosynthesis II (animals and fungi) (MetaCyc pathway; reactions matched in BKMS-react)

1. stearoyl-CoA + 2 ferrocytochrome b5 + O2 + 2 H+ = oleoyl-CoA + 2 ferricytochrome b5 + 2 H2O
   enzyme: stearoyl-CoA 9-desaturase (EC 1.14.19.1) [Homo sapiens SCD5, SCD; Mus musculus Scd1, Scd2, Scd4; Saccharomyces cerevisiae S288C OLE1]
   note: natural substrates, protein
   ids: KEGG R02222; MetaCyc 1.14.19.1-RXN; BRENDA BR40342
2. oleoyl-CoA + H2O = oleic acid + CoA
   enzyme: carboxylesterase (EC 3.1.1.1) [Homo sapiens CES1, CES2, CES3, CES5A, OVCA2; Mus musculus Ces1c, Ces1d, Ces1e, Ces1f, Ces1, Ces3a, Ces3b, Ces5a, Ovca2; Escherichia coli K-12 frsA; Arabidopsis thaliana CXE11, CXE12, CXE13, CXE16, CXE17, CXE18, CXE1, CXE20, CXE2, CXE3, CXE4, CXE5; Bacillus subtilis subsp. subtilis str. 168 est, nap, ybfK]; acetyl-CoA hydrolase (EC 3.1.2.1) [Homo sapiens ACOT12, ACOT8, ACAA2; Mus musculus Acot12, Acot8, Acaa2; Saccharomyces cerevisiae S288C ACH1, EAT1]; palmitoyl-CoA hydrolase (EC 3.1.2.2) [Homo sapiens ACOT11, ACOT13, ACOT1, ACOT2, ACOT4, ACOT8, ACOT9, BAAT, ACOT7, MBLAC2, PLA2G6, PPT1; Mus musculus Acot11, Acot13, Acot1, Acot2, Acot3, Acot5, Acot8, Acot9, Baat, Acot7, Mblac2, Pla2g6; Saccharomyces cerevisiae S288C TES1; Escherichia coli K-12 tesA; Arabidopsis thaliana ACH2]; acyl-CoA hydrolase (EC 3.1.2.20) [Saccharomyces cerevisiae S288C ATF1; Escherichia coli K-12 tesB, yigI; Arabidopsis thaliana CNTE1, ACH2]; palmitoyl[protein] hydrolase (EC 3.1.2.22) [Homo sapiens ABHD17A, ABHD17B, ABHD17C, ABHD10, CLN5, CPT1C, DESI1, DESI2, LYPLA1, LYPLA2, LYPLAL1, PPT1; Mus musculus Abhd17a, Abhd17b, Abhd17c, Abhd10, Cln5, Cpt1c, Desi1, Desi2, Lypla1, Lypla2, Lyplal1, Ppt1; Saccharomyces cerevisiae S288C YLR118C]; acetyl-CoA C-acetyltransferase (EC 2.3.1.9) [Homo sapiens ACAT2, ACAA1, ACAT1, ACAA2; Mus musculus Acat2, Acaa1a, Acaa1b, Acat1, Acaa2; Saccharomyces cerevisiae S288C ERG10; Escherichia coli K-12 atoB, yqeF; Arabidopsis thaliana ACCT1, ACCT2; Bacillus subtilis subsp. subtilis str. 168 mmgA]
   note: natural substrates
   ids: KEGG R08176; MetaCyc RXN-9666; SABIO-RK 6580; BRENDA BS115467
Gene names in square brackets are Swiss-Prot proteins with that EC number.